Itm2a (MGI:MGI:107706)
GO-CAM causal activity model. Organism: Mus musculus.

Annotated activities:
- Itm2a acts causally upstream of or within immunoglobulin production [mutant phenotype: PMID 24831988]
- Itm2a acts causally upstream of or within plasma cell differentiation (occurs in spleen) [mutant phenotype: PMID 24831988]